Prm3 (MGI:MGI:106601)
GO-CAM causal activity model. Organism: Mus musculus.

Annotated activities:
- Prm3 acts causally upstream of or within flagellated sperm motility [mutant phenotype: PMID 18256328]
Other statements:
- Prm3 (located in cytoplasm (part of spermatid)) [direct assay: PMID 18256328]